(-)-ipsdienol (cpd25454) in ModelSEED biochemistry

formula C10H16O, charge 0, mass 152.0; SMILES C=CC(=C)C[C@H](O)C=C(C)C; InChIKey NHMKYUHMPXBMFI-SNVBAGLBSA-N

Synonyms: (4S)-(+)-ipsdienol

MetaCyc CPD-8834

Formed in:
- O2 + Myrcene + Reduced flavin <=> H2O + H+ + Flavin + (-)-ipsdienol (rxn44321)
Consumed in:
- NADP + H+ + (-)-ipsdienol => NADPH + 4-isopropylcyclohexenecarbaldehyde (rxn35904, EC 1.1.1.71)
- NAD + H+ + (-)-ipsdienol => NADH + 4-isopropylcyclohexenecarbaldehyde (rxn35905, EC 1.1.1.71)
- NADP + 3 H+ + (-)-ipsdienol <=> NADPH + (R)-(+)-Citronellal (rxn35969, EC 1.1.1.71)
- NAD + 3 H+ + (-)-ipsdienol <=> NADH + (R)-(+)-Citronellal (rxn35970, EC 1.1.1.71)
- NADP + 3 H+ + (-)-ipsdienol <=> NADPH + (S)-(-)-Citronellal (rxn36184, EC 1.1.1.71)
- NAD + 3 H+ + (-)-ipsdienol <=> NADH + (S)-(-)-Citronellal (rxn36185, EC 1.1.1.71)
- NADP + 5 H+ + (-)-ipsdienol <=> NADPH + Decanal (rxn36200, EC 1.1.1.71)
- NAD + 5 H+ + (-)-ipsdienol <=> NADH + Decanal (rxn36201, EC 1.1.1.71)
- NADP + H+ + (-)-ipsdienol <=> NADPH + Geranial (rxn36300, EC 1.1.1.71)
- NAD + H+ + (-)-ipsdienol <=> NADH + Geranial (rxn36301, EC 1.1.1.71)